# CRLS1 (Cardiolipin synthase (CMP-forming), Q9UJA2), Homo sapiens

Lipid metabolism enzyme curated in SwissLipids (SLP:000000125). Curated reactions: 1.

1. a CDP-diacylglycerol + 1,2-diacyl-sn-glycero-3-phospho-(1'-sn-glycerol) => a cardiolipin + H+ + CMP(2-) (RHEA:32932)